Regulon: EutR regulon
Species: Rhizobium leguminosarum bv. viciae 3841
Database: RegPrecise 3
Biological process: Ethanolamine utilization
Effector: Ethanolamine
Regulator family: RpiR
Regulator locus tag: RL3349
Regulog: EutR - Rhizobiales
Regulator type: Transcription factor
Size: 6 genes in 2 operons
Method: comparative genomics reconstruction; positions are relative to the first gene's start codon

Regulated operons:
- eutR. Sites: GAAGAAAAGAATTCTTCAGG at -144 (score 5); ACTGAAAATTTCTTTTCATG at -102 (score 5.7). Genes: eutR (RL3349): Transcriptional regulator of ethanolamine utilization, RpiR family.
- eutA-eutT-eutB-eutX-eutY. Sites: CATGAAAAGAAATTTTCAGT at -99 (score 5.7); CCTGAAGAATTCTTTTCTTC at -57 (score 5). Genes: eutA (RL3348): putative N-formylglutamate amidohydrolase family protein; eutT (RL3347): Ethanolamine permease, APC family; eutB (RL3346): glutamine synthetase family protein; eutX (RL3345): Aldehyde dehydrogenase (EC 1.2.1.3); eutY (RL3344): Alcohol dehydrogenase (EC 1.1.1.1).
